microcystin biosynthetic gene cluster from Planktothrix agardhii NIVA-CYA 126/8 (MIBiG BGC0001015)

Organism: Planktothrix agardhii NIVA-CYA 126/8 (NCBI taxon 388467)
Biosynthetic class: NRPS, Type I; PKS
Locus: AJ441056.1
Annotation: completeness unknown, quality questionable.

Compounds
- microcystin: C49H74N10O12, 994.5488 Da; SMILES C[C@H]1[C@@H](NC(=O)[C@@H](NC(=O)[C@H]([C@@H](NC(=O)[C@H](NC(=O)[C@H](NC(=O)C(=C)N(C(=O)CC[C@@H](NC1=O)C(=O)O)C)C)CC(C)C)C(=O)O)C)CCCN=C(N)N)/C=C/C(=C/[C@H](C)[C@H](CC2=CC=CC=C2)OC)/C; bioactivity: cytotoxic; database ids pubchem:6437057, npatlas:NPA02920

Genes, in cluster order
- mcyT (CAD29792.1; 263 aa, - strand): microcystin synthetase associated thioesterase. predicted role: biosynthetic, additional; domain order Thioesterase
- mcyD (CAD29793.1; 3906 aa, + strand): polyketide synthase type I. predicted role: biosynthetic; domain order PKS_KS(Hybrid-KS) - PKS_AT - PKS_DH2 - cMT - PKS_KR - PKS_PP - PKS_KS(Hybrid-KS) - PKS_AT - PKS_DH - PKS_KR - ACP
- mcyE (CAD29794.1; 3488 aa, + strand): peptide synthetase. predicted role: biosynthetic; domain order PKS_KS(Hybrid-KS) - PKS_AT - PP-binding - cMT - Aminotran_3 - Condensation_LCL - AMP-binding - PCP - Condensation_LCL
- mcyG (CAD29795.1; 2640 aa, + strand): peptide synthetase. predicted role: biosynthetic; domain order AMP-binding - PCP - PKS_KS(Hybrid-KS) - PKS_AT - cMT - PKS_KR - PKS_PP
- mcyH (CAD29796.1; 584 aa, + strand): ABC transporter. predicted role: transport
- mcyA (CAD29797.1; 2816 aa, + strand): peptide synthetase. predicted role: biosynthetic; domain order AMP-binding - nMT - PCP - Condensation_DCL - AMP-binding - PCP - Epimerization - TIGR01720 - NRPS-COM_Cterm
- mcyB (CAD29798.1; 2144 aa, + strand): peptide synthetase. predicted role: biosynthetic; domain order NRPS-COM_Nterm - Condensation_DCL - AMP-binding - PCP - Condensation_LCL - AMP-binding - PCP
- mcyC (CAD29799.1; 1298 aa, + strand): microcystin synthetase. predicted role: biosynthetic; domain order Condensation_LCL - AMP-binding - PCP - Thioesterase
- mcyJ (CAD29800.2; 276 aa, + strand): O-methyltransferase. predicted role: biosynthetic, additional; domain order oMT

Assembly line
Modules named Unk have no recorded position, so they may be out of order or listed twice.
Module Unk01 on mcyE (NRPS type1): adenylation selecting D-glutamic acid branched
Module Unk02 on mcyG (NRPS type1): adenylation selecting cinnamic acid, hydrocinnamic acid, D-phenylalanine [Structure-based inference; Homology]
Module Unk03 on mcyA (NRPS type1): adenylation selecting serine [Structure-based inference; Homology]
Module Unk04 on mcyA (NRPS type1): adenylation selecting alanine [Structure-based inference [doi:10.1016/s1074-5521(00)00021-1]]
Module Unk05 on mcyB (NRPS type1): adenylation selecting arginine, leucine [Structure-based inference [doi:10.1127/archiv-hydrobiol/145/1999/147, doi:10.1128/jb.185.2.564-572.2003]]
Module Unk06 on mcyB (NRPS type1): adenylation selecting D-aspartic acid branched [Structure-based inference [doi:10.1127/archiv-hydrobiol/145/1999/147, doi:10.1128/jb.185.2.564-572.2003]]
Module Unk07 on mcyC (NRPS type1): adenylation selecting arginine [Structure-based inference [doi:10.1016/s1074-5521(00)00021-1]]

References: PMID 12511503, doi:10.1016/s1074-5521(00)00021-1, doi:10.1127/archiv-hydrobiol/145/1999/147, doi:10.1128/jb.185.2.564-572.2003